# Butyrylcholinesterase inhibitor
KEGG drug group DG01594

[Class]
* Neuropsychiatric agent
* DG01595  Cholinesterase inhibitor

[Members]
* Rivastigmine
* D03822  Rivastigmine (JAN/USP/INN)  <JP/US>
* D02558  Rivastigmine tartrate  <US>
* Itopride
* D08094  Itopride (INN)
* D02729  Itopride hydrochloride (JAN)  <JP>
* D00043  Isoflurophate
